MNXR106902: L-homocysteine hydrogen-sulfide-lyase (deaminating; 2-oxobutanoate-forming)

Reaction: L-homocysteine (MNXM123) + H2O (WATER) = hydrogen sulfide (MNXM1366460) + 2-oxobutanoate (MNXM159) + H(+) (MNXM1) + NH4(+) (MNXM729302)
Mass and charge balanced.
Compounds:
- L-homocysteine (MNXM123; chebi:58199), C4H9NO2S, charge 0, SMILES [NH3+][C@@H](CCS)C(=O)[O-]
- H2O (WATER; mnx:WATER), H2O, charge 0, SMILES [H]O[H]
- hydrogen sulfide (MNXM1366460; chebi:29919), HS, charge -1, SMILES [H][S-]
- 2-oxobutanoate (MNXM159; chebi:16763), C4H5O3, charge -1, SMILES CCC(=O)C(=O)[O-]
- H(+) (MNXM1; mnx:PROTON), H, charge 1, SMILES [H+]
- NH4(+) (MNXM729302; chebi:28938), H4N, charge 1, SMILES [H][N+]([H])([H])[H]
EC numbers: 4.4.1.1 (cystathionine gamma-lyase); 4.4.1.11 (methionine gamma-lyase); 4.4.1.2 (homocysteine desulfhydrase)

The same reaction in each source database:
- KEGG R01283 (L-homocysteine hydrogen-sulfide-lyase (deaminating; 2-oxobutanoate-forming)): L-Homocysteine + H2O <=> Hydrogen sulfide + Ammonia + 2-Oxobutanoate
- MetaCyc HOMOCYSTEINE-DESULFHYDRASE-RXN: H2O + L-homocysteine => hydrogen sulfide + 2-oxobutanoate + ammonium
- Rhea 14501: L-homocysteine + H2O = 2-oxobutanoate + hydrogen sulfide + NH4(+) + H(+)
- SABIO-RK 1499: H2O + L-Homocysteine = NH3 + 2-Oxobutyrate + Hydrogen sulfide
- SABIO-RK 7311: H2O + Homocysteine = NH3 + 2-Oxobutyrate + Hydrogen sulfide
- ModelSEED rxn00949 (L-homocysteine hydrogen-sulfide-lyase (deaminating; 2-oxobutanoate-forming); 2-oxobutanoate-forming); L-Homocysteine hydrogen-sulfide-lyase (deaminating); L-homocysteine hydrogen-sulfide-lyase (deaminating; L-homocysteine hydrogen-sulfide-lyase (deaminating); L-homocysteine hydrogen-sulfide-lyase (deaminating, 2-oxobutanoate-forming); R01283; homocysteine desulfhydrase; homocysteine desulfurase): H2O + Homocysteine = NH3 + H+ + 2-Oxobutyrate + H2S
- ModelSEED rxn46106: H2O + Homocysteine = H+ + 2-Oxobutyrate + H2S + NH4+
- VMH HCYSHSL: Water + L-homocysteine => Ammonium + 2-Oxobutanoate + Hydrogen sulfide
